a holo-[MxcF aryl-carrier protein] (cpd48832) in ModelSEED biochemistry

formula C14H26N3O8PR2S, charge 0; SMILES *[NH2+][C@@H](COP(=O)([O-])OCC(C)(C)[C@@H](O)C(=O)NCCC(=O)NCCS)C(*)=O

MetaCyc MxcF

Formed in:
- 2,3-dihydroxybenzoyl-[MxcF aryl-carrier protein] + L-lysyl-[MxcG non-ribosomal peptide synthase] <=> H+ + a holo-[MxcF aryl-carrier protein] (rxn57456)
- 2,3-dihydroxybenzoyl-[MxcF aryl-carrier protein] + N6-(2,3-dihydsroxybenzoyl)-L-lysyl-[MxcG non-ribosomal peptide synthase] <=> H+ + a holo-[MxcF aryl-carrier protein] + N1,N6-(di-2,3-dihydroxybenzoyl)-L-lysyl-[MxcG non-ribosomal peptide synthase] (rxn57786)
Consumed in:
- (2,3-Dihydroxybenzoyl)adenylate + a holo-[MxcF aryl-carrier protein] <=> AMP + H+ (rxn58124)
- ATP + 2,3-Dihydroxybenzoate + a holo-[MxcF aryl-carrier protein] <=> PPi + AMP (rxn58338)